large subunit ribosomal protein LP1
KEGG ortholog K02942
Symbol: RP-LP1, RPLP1

Pathways:
  Ribosome (map03010)
  Coronavirus disease - COVID-19 (map05171)

Functional classification:
  KEGG Orthology (KO) > Brite Hierarchies > Protein families: genetic information processing > Ribosome
  Ribosome > Ribosomal proteins > Eukaryotes > Large subunit
  Ribosomal proteins [br01610.html] > Ribosomal proteins in prokaryotes and eukaryotes

Genes in model organisms:
  Homo sapiens (human): RPLP1
  Mus musculus (house mouse): Gm13149, Gm53232, Rplp1, Gm13144
  Drosophila melanogaster (fruit fly): RpLP1
  Caenorhabditis elegans (nematode): rla-1
  Saccharomyces cerevisiae (budding yeast): RPP1A, RPP1B
  Arabidopsis thaliana (thale cress): AT1G01100, AT4G00810, AT4G25890, AT5G24510, AT5G47700, AT5G57290
  Rattus norvegicus (rat): 100360522, 120098252, Rplp1, Rplp1l2, Rplp1l1
  Danio rerio (zebrafish): rplp1
  Schizosaccharomyces pombe (fission yeast): rpp103, rpp102, rpp101
  Oryza sativa japonica (Japanese rice): 4344516

Cross-references:
  COG: COG2058
  GO: 0022625

References:
  Odintsova TI et al. Characterization and analysis of posttranslational modifications of the human large cytoplasmic ribosomal subunit proteins by mass spectrometry and Edman sequencing. J Protein Chem 22:249-58 (2003) doi:10.1023/a:1025068419698
  Rich BE and Steitz JA. Human acidic ribosomal phosphoproteins P0, P1, and P2: analysis of cDNA clones, in vitro synthesis, and assembly. Mol Cell Biol 7:4065-74 (1987) PMID:3323886
